A schematic model for the function of RPL6 in regulating the HDM2-p53 circuit
Regulation of the HDM2-p53 pathway by ribosomal protein L6 in response to ribosomal stress. Dongmei Bai, et al. Nucleic Acids Res. 2014 Feb;42(3):1799-1811. PMC3919599, F7

A schematic model for the function of RPL6 in regulating the HDM2-p53 circuit. In response to ribosomal stress, RPL6 relocates into the nucleoplasm, where it interacts with HDM2 and inhibits HDM2-mediated p53 ubiquitination and degradation. Consequently, overexpression of RPL6 leads to p53-dependent cell growth inhibition. In turn, the binding of RPL6 with HDM2 triggers RPL6 ubiquitination and degradation, thus forming an autoregulatory loop. The decreased level of RPL6 makes p53 come back to the basal level.

Text mining of the figure suggests these Homo sapiens genes: MDM2, RPL6, TP53
